The Proton-dependent Oligopeptide Transporter (POT/PTR) Family (TC 2.A.17) (part 2 of 2)
============================================================

Transporter Classification Database family. Class 2: Electrochemical Potential-driven Transporters; subclass 2.A: Porters (uniporters, symporters, antiporters). Superfamily: Major Facilitator (MFS) Superfamily. 57 transport systems.

2.A.17.3.18  Nitrate transporter 1.4
  Example: NRT1.4 of Arabidopsis thaliana [Plants]
  Substrates: nitrate
  Protein: NPF6.2 (Q9SZY4) - Protein NRT1/ PTR FAMILY 6.2 - Arabidopsis thaliana (Mouse-ear cress) - 12 TMS - Membrane / Multi-pass membrane protein
  PMIDs: 10617197, 14593172, 12668777, 15509836, 17481610, 20501909
  Pfam: PF00854

2.A.17.3.19  Nitrate transporter 1.5
  Example: NRT1.5 of Arabidopsis thaliana [Plants]
  Substrates: nitrate
  Protein: NPF7.3 (Q9LQL2) - Protein NRT1/ PTR FAMILY 7.3 - Arabidopsis thaliana (Mouse-ear cress) - 12 TMS - Cell membrane / Multi-pass membrane protein
  PMIDs: 11130712, 14993207, 17481610, 18780802, 20501909
  Pfam: PF00854

2.A.17.3.20  High-affinity, proton-dependent glucosinolate-specific transporter-2, GTP2 or NPF2.11. Involved in apoplasmic phloem-loading of glucosinolates and in bidirectional long-distance transport of aliphatic but not indole glucosinolates. May be involved in removal of glucosinolates from the xylem in roots (Nour-Eldin et al. 2012; Andersen et al. 2013).
  Example: GTR2 of Arabidopsis thaliana [Plants]
  Substrates: glucosinolate
  Protein: NPF2.11 (Q9LV10) - Protein NRT1/ PTR FAMILY 2.11 - Arabidopsis thaliana (Mouse-ear cress) - 13 TMS - Cell membrane / Multi-pass membrane protein

2.A.17.3.21  Low affinity nitrate transporter, Nrt1, of 584 aas and 13 putative TMSs. Two splice variants, Ntr1.1a and Ntr1.1b, have been identified. Under low nitrogen condition, Nrt1.1b accumulates more nitrogen in plants and improves rice growth, but Ntr1.1a had no such effect (Fan et al. 2015). The absorption and long-distance distribution/transport of nitrate is mediated by NRT1.1B in tabacco (Wu et al. 2023). AsNRT1 family members in oats (Avena staiva) play important roles in nitrogen (nitrate) transport (Cheng et al. 2025).
  Example: Ntr1 of Oryza sativa (Rice)
  Substrates: nitrate
  Protein: Q9SPU1 - Nitrate transporter - Oryza sativa (Rice) - 12 TMS

2.A.17.3.22  Uncharacterized peptide transport protein of 609 aas and 12 TMSs, PTR3-A.
  Example: aof Aegilops tauschii (Tausch's goatgrass) (Aegilops squarrosa) [PTR3-]
  Substrates: peptide
  Protein: R7W971 - Peptide transporter PTR3-A - Aegilops tauschii (Tausch's goatgrass) - 12 TMS

2.A.17.3.23  Protein NRT1, PTR FAMILY 5.1, NPF5.1 of 583 aas and 12 TMSs in a 6 + 6 TMS arrangement. Mutants defective in NPF5.1 had a higher leaf surface temperature compared to the wild type and, NPF5.1 mediated cellular abscisic acid (ABA) uptake when expressed in a heterologous yeast system (Shimizu et al. 2021). An NRT protein (NPF) from wheat (Triticum aestivum) has been identified and partiallly characterized (Kumar et al. 2022).
  Example: NPF5.1 of Arabidopsis thaliana (Mouse-ear cress)
  Substrates: (+)-abscisic acid
  Protein: NPF5.1 (Q8VZR7) - Protein NRT1/ PTR FAMILY 5.1 - Arabidopsis thaliana (Mouse-ear cress) - 12 TMS - Membrane / Multi-pass membrane protein

2.A.17.3.24  NRT1.13; NPF4.4; PTR family 4.4 of 601 aas and 12 or 13 TMSs in a 6 or 7 + 6 TMS arrangement. In contrast to most NRT1 transporters, NRT1.13 does not have the conserved proline residue between TMSs 10 and 11, an essential residue for nitrate transport activity in CHL1/NRT1.1/NPF6.3 ( TC# 2.A.17.3.1). NRT1.13 showed no nitrate transport activity, but when Ser487 at the corresponding position was converted to proline, NRT1.13 S487P gained nitrate uptake activity, suggesting that wild-type NRT1.13 cannot transport nitrate but can bind it (Chen et al. 2021). Subcellular localization indicated that NRT1.13 is a plasma membrane protein expressed at the parenchyma cells next to xylem in the petioles and the stem nodes. When plants were grown with a normal concentration of nitrate, the nrt1.13 mutant showed no severe growth phenotype, but when grown under low-nitrate conditions, nrt1.13 showed delayed flowering, increased node number, retarded branch outgrowth, and reduced lateral nitrate allocation to nodes. This suggested that NRT1.13 is required for low-nitrate acclimation and that internal nitrate is monitored near the xylem by NRT1.13 to regulate shoot architecture and flowering time.
  Example: Ntr1.13 of Arabidopsis thaliana
  Substrates: nitric acid
  Protein: NPF4.4 (Q56XQ6) - Protein NRT1/ PTR FAMILY 4.4 - Arabidopsis thaliana (Mouse-ear cress) - 13 TMS - Membrane / Multi-pass membrane protein

2.A.17.3.25  Protein NRT1/ PTR FAMILY 5.8, NPF5.8 or NAEZT1, of 552 aas and 11 or 12 TMSs. NAET1 and NAET2, function as nicotianamide (nicotinamide NA) transporters required for translocation of both iron and copper to seeds. Chao et al. 2021 showed that NAET1 and NAET2 are predominantly expressed in the shoot and root vascular tissues and mediate secretion of NA out of the cells, resembling the release of neurotransmitters from animal synaptic vesicles (Chao et al. 2021).
  Example: NPF5.8 of Arabidopsis thaliana (Mouse-ear cress)
  Substrates: nicotinamide
  Protein: NPF5.8 (Q9LFR1) - Protein NRT1/ PTR FAMILY 5.8 - Arabidopsis thaliana (Mouse-ear cress) - 11 TMS - Membrane / Multi-pass membrane protein

2.A.17.3.26  Nicotinamine efflux porter of 563 aas and 11 or 12 TMSs. NAET1 and NAET2 function as a nicotianamide (nicotinamide NA) transporters required for translocation of both iron and copper to seeds. Chao et al. 2021 showed that NAET1 and NAET2 are predominantly expressed in the shoot and root vascular tissues and mediate secretion of NA out of cells, resembling the release of neurotransmitters from animal synaptic vesicles.
  Example: NAET2 of Arabidopsis thaliana (Mouse-ear cress)
  Substrates: nicotinamide
  Protein: NPF5.9 (Q9SRI2) - Protein NRT1/ PTR FAMILY 5.9 - Arabidopsis thaliana (Mouse-ear cress) - 11 TMS - Membrane / Multi-pass membrane protein

2.A.17.3.27  Vacuolar (tonoplast) glycerate transporter AtNPF8.4 or Npf8.4, of 545 aas and 11 or 12 TMSs. It facilitates shuttling of glycerate between peroxysomes and chloroplasts (Lin and Tsay 2023). It is a tonoplast glycerate uptake system that plays a role of photorespiration in C/N balance (Lin and Tsay 2023).
  Example: NPF8.4 of Arabidopsis thaliana
  Substrates: D-glycerate
  Protein: NPF8.4 (Q84WG0) - Protein NRT1/ PTR FAMILY 8.4 - Arabidopsis thaliana (Mouse-ear cress) - 11 TMS - Membrane / Multi-pass membrane protein

2.A.17.3.28  
  Substrates: sodium(1+), potassium(1+)

2.A.17.3.29  SLAC1/SLAH nitrate transporter (slow anion channel-associated homologue) of 565 aas and 12 TMSs in a 6 + 6 TMS arrangement. This protein was identified and partially characterized in wheat (Kumar et al. 2022). Increased transmembrane transport of per- and polyfluoroalkyl substances (PFASs), stimulated by humic acid (HA) is mainly driven by the slow-type anion channel pathways interacting with Ca2+-dependent protein kinases (Ca2+-CDPK-SLAC1). The promoted transmembrane transport of PFASs might cause adverse effects on the plant cell wall (Liu et al. 2023). Expression levels and purification of inorganic nitrogen transporters, NPF4.5, NPF8.3, NRT3.1 and AMT1.2 have been determined in wheat (Wei et al. 2024).
  Example: SLAC1/SLAH of Triticum aestivum
  Protein: KAF7081147.1 - hypothetical protein CFC21_085119 - Triticum aestivum - 12 TMS

2.A.17.3.30  Brassica rapa selenium (selenicate) transporter NPF2.20 (BrNPF2.20) accounts for Se-enrichment in Chinese cabbage (Hu et al. 2024). Note: The UniProt acc # used is for this protein is for a different Brassica species, but the amino acid sequences of these two orthologs are identical.
  Example: Selenium transporter NPF2.20 (BrNPF2.20) of Brassica rapa
  Substrates: selenium atom
  Protein: M4DID2 - Uncharacterized protein - Brassica campestris (Field mustard) - 12 TMS - Membrane / Multi-pass membrane protein

2.A.17.3.31  NPF transporter of 597 aas and 12 TMSs. It is involved in the uptake of 10-deacetylbaccatin III and facilitates the biosynthesis of taxane compounds (Kusano et al. 2025).
  Example: NPF transporter of Taxus X media
  Substrates: 10-deacetylbaccatin III
  Protein: BEK82046.1

2.A.17.4.1  Peptide:H+ symporter (transports cationic, neutral and anionic dipeptides including glycylsarcosine (gly-sar) (Søndergaard et al., 2008) as well as anserine (β-alanyl-1-N-methyl-L-histidine) and carnosine (β-alanyl-L-histidine) (Geissler et al., 2010); also transports β-lactam antibiotics, the antitumor agent, bestatin, and various protease inhibitors). It is competitively inhibited by L-4,4'-biphenylalanyl-L-proline (Bip-Pro) with ~10-20µM affinity. Inhibitors/substrates include cefadroxil, Ala-4-nitroanilide and δ-aminolevulinic acid (Knutter et al., 2007). The intracellular loop linking transmembrane domains 6 and 7 of the human dipeptide transporter hPEPT1 includes two amphipathic alpha-helices, with net positive and negative charges which interact and influence conformational changes of hPEPT1 during and after glycylsarcosine transport (Xu et al., 2010). The rabbit orthologue provides the main pathway for dietary nitrogen uptake. Five tyrosyl residues are important for function and/or substrate binding (Pieri et al. 2009). Human PepT1 is modified by N-glycosylation, and all six asparagine residues in the large extracellular loop between transmembrane domains 9 and 10 are subject to N-glycosylation (Chan et al. 2016). Lat1 transports 26 biologically active ultrashort peptides (USPs) into cells as is also true of LAT2 and PEPT1 (Khavinson et al. 2023). The sizes and structures of ligand-binding sites of the amino acid transporters LAT1, LAT2, and of the peptide transporter PEPT1 are sufficient for the transport of the 26 biologically active di-, tri-, and tetra-peptides. Comparative analyses of the binding of all possible di- and tri-peptides (8400 compounds) at the binding sites of the LAT and PEPT family transporters was considered (Khavinson et al. 2023). The 26 biologically active USPs systematically showed higher binding scores to LAT1, LAT2, and PEPT1, as compared with di- and tri-peptides. Most of the 26 studied USPs were found to bind to the LAT1, LAT2, and PEPT1 transporters more efficiently than the previously known substrates or inhibitors of these transporters. Peptides ED, DS, DR, EDR, EDG, AEDR, AEDL, KEDP, and KEDG, and peptoids DS7 and KE17 with negatively charged Asp- or Glu- amino acid residues at the N-terminus and neutral or positively charged residues at the C-terminus of the peptide were found to be the most effective ligands of the transporters under investigation. It can be assumed that the antitumor effect of the KE, EW, EDG, and AEDG peptides could be associated with their ability to inhibit the LAT1, LAT2, and PEPT1 amino acid transporters (Khavinson et al. 2023).
  Example: PepT1 of Rattus norvegicus [Animals]
  Substrates: hydron, peptide
  Protein: Slc15a1 (P51574) - Solute carrier family 15 member 1 - Rattus norvegicus (Rat) - 11 TMS - Membrane / Multi-pass membrane protein
  PMIDs: 8605246, 8531138
  Pfam: PF00854

2.A.17.4.2  Oligopeptide transporter 1 Animals Oligopeptide transporter of Drosophila melanogaster
  Substrates: peptide
  Protein: yin (P91679) - Peptide transporter family 1 - Drosophila melanogaster (Fruit fly) - 10 TMS - Membrane / Multi-pass membrane protein
  PMIDs: 9038337, 9730971, 10731132, 12537572, 10731137, 12537569
  Pfam: PF00854

2.A.17.4.3  High affinity oligopeptide transporter, CPTA. It transports di-, tri- and tetra peptides with low specificity. Neuropeptides (FMRF-amide and N-acetyl-Asp-Glu) are also transported (Fei et al. 1998).
  Example: CPTA of Caenorhabditis elegans [Animals]
  Substrates: peptide
  Protein: pept-2 (Q17758) - Peptide transporter family 2 - Caenorhabditis elegans - 11 TMS - Cell membrane / Multi-pass membrane protein / Lumenal side
  PMIDs: 9601088, 9851916, 12939266, 17761667, 18452552
  Pfam: PF00854

2.A.17.4.4  The renal brush-border electrogenic, proton-coupled, broad specificity, high affinity, peptide transporter, PepT2 (Rubio-Aliaga et al., 2000). It is competitively inhibited by L-4,4'-Biphenylalanyl-L-Proline (Bip-Pro) with ~10-20µM affinity. Inhibitor/substrates includes cefadroxil, Ala-4-nitroanilide and delta-aminolevulinic acid (Knutter et al., 2007). It transports the fluorescent tracer-dipeptide beta-Ala-Lys-Nepsilon-7-amino-4-methyl-coumarin-3-acetic acid (Ala-Lys-AMCA). Whole-mount preparations from mouse, rat, and guinea pig stomach and small and large intestine were incubated with Ala-Lys-AMCA in the presence or absence of the uptake-inhibitors L-histidine, D-phenylalanyl-L-alanine (D-Phe-Ala), glycyl-L-sarcosine (Gly-Sar), glycyl-L-glutamine (Gly-Gln), benzylpenicillin, and cefadroxil. Fluorescence microscopy revealed that Ala-Lys-AMCA specifically accumulated in both ganglionic layers of the enteric nervous system (ENS) in all regions and species studied (Rühl et al. 2005). This could be inhibited by Gly-Sar, D-Phe-Ala, Gly-Gln, and cefadroxil, but not by free histidine and benzylpenicillin, indicating uptake via PEPT2. Accordingly, dipeptide uptake was completely abolished in PEPT2-deficient mice.
  Example: PepT2 of Mus musculus (Q9ES07) [Animals]
  Substrates: peptide
  Protein: Slc15a2 (Q9ES07) - Solute carrier family 15 member 2 - Mus musculus (Mouse) - 11 TMS - Membrane / Multi-pass membrane protein
  PMIDs: 11027540
  Pfam: PF00854

2.A.17.4.5  The high affinity, low capacity, peptide transporter, PepT2 (SLC15A2) [affinity for glycyl-L-glutamine=18μM] (Romano et al., 2006)AnimalsPepT2 of Danio rerio (NP_0010349)
  Substrates: peptide
  Protein: slc15a2 (Q2F800) - Solute carrier family 15 member 2 - Danio rerio (Zebrafish) (Brachydanio rerio) - 12 TMS - Membrane / Multi-pass membrane protein
  PMIDs: 16317081
  Pfam: PF00854

2.A.17.4.6  Oligopeptide transporter, PepT1 (Slc15A1b) (Bucking and Schulte, 2012) (expressed in freshwater acclimated fish)
  Example: PepT1b of Fundulus heteroclitus (H2DJV9) [Animals]
  Substrates: peptide
  Protein: H2DJV9 - Oligopeptide transporter PEPT1 - Fundulus heteroclitus macrolepidotus - 12 TMS - Membrane / Multi-pass membrane protein
  PMIDs: 22227314
  Pfam: PF00854

2.A.17.4.7  Di-/Tri-peptide porter. 3-d structure (PDB: 2XUT) known revealing a probable alternating access mechanism of transport (Newstead et al., 2011). A second structure shows the protein in an inward open conformation with the peptidommetic, alafosfalin, bound (Guettou et al. 2013). Appears to take up glutathione (Deutschbauer et al. 2011).
  Example: Di-/Tri-peptide permease of Shewanella oneidensis (Q8EKT7) [Bacteria]
  Substrates: glutathione, tripeptide, dipeptide
  Protein: Q8EKT7 - Proton/peptide symporter family protein - Shewanella oneidensis (strain MR-1) - 14 TMS - Membrane / Multi-pass membrane protein
  Structures: 2XUT, 4UVM
  PMIDs: 12368813, 21131908
  Pfam: PF00854

2.A.17.4.8  Solute carrier family 15 member 2 (Kidney H+:peptide cotransporter) (Oligopeptide transporter, kidney isoform) (Peptide transporter 2, PEPT2) (Verri et al. 2016). Transports opioid peptides (Ganapathy and Miyauchi 2005). It is an electrogenic uphill peptide and peptidomimetic drug transporter, coupling of substrate translocation to a transmembrane electrochemical proton gradient serving as the driving force. In human airways, PEPT2 is localized to bronchial epithelium and alveolar type II pneumocytes, and transport studies revealed that both peptides and peptidomimetic drugs such as antibiotic, antiviral, and antineoplastic drugs are carried by the system. PEPT2 is also responsible for the transport of delta-aminolevulinic acid, which is used for photodynamic therapy and the diagnostics of pulmonary neoplasms (Groneberg et al. 2004). PepT2 in mammals plays essential roles in the reabsorption and conservation of peptide-bound amino acids in the kidney and in maintaining neuropeptide homeostasis in the brain. It is also responsible for the absorption and disposing of peptide-like drugs, including angiotensin-converting enzyme inhibitors, β-lactam antibiotics and antiviral prodrugs. Understanding the structure, function and regulation of PepT2 is of emerging interest in nutrition, medical and pharmacological research. Wang et al. 2022 provided an overview of the structure, substrate preferences and localizations of PepT2 in mammals. As PepT2 is expressed in various organs, its functions in the liver, kidney, brain, heart, lung and mammary gland have been addressed. Regulatory factors that affect the expression and function of PepT2, such as transcriptional activation and posttranslational modification, are also discussed (Wang et al. 2022). Lichtinger et al. 2024 established a mechanistic link between proton binding and peptide recognition, revealing key details underpining secondary active transport in POTs.
  Example: SLC15A2 of Homo sapiens [Animals]
  Substrates: peptide
  Protein: SLC15A2 (Q16348) - Solute carrier family 15 member 2 - Homo sapiens (Human) - 11 TMS - Membrane / Multi-pass membrane protein
  Structures: 6EZI
  PMIDs: 7756356, 14702039, 16641997
  Pfam: PF00854

2.A.17.4.9  Solute carrier family 15 member 1 (Intestinal H+:peptide cotransporter) (Oligopeptide transporter, small intestine isoform) (Peptide transporter 1, PepT1). Takes up oligopeptides of 2 to 4 amino acids with a preference for dipeptides, a major route for the absorption of protein digestion end-products. PepT1 is modified by N-glycosylation, and all six asparagine residues in the large extracellular loop between TMSs 9 and 10 are subject to N-glycosylation. This allows proper association with the plasma membrane and/or stabilization (Chan et al. 2016). Transports opioid peptides (Ganapathy and Miyauchi 2005), can serve as a druh importer and plays a role in inflammatory bowel diseases (Viennois et al. 2018). PEPT1 is upregulated in kidney cancer cell lines, with little expression in normal pancreas. PEPT1 is essential for the growth of pancreatic cancer cells and is therefore a viable drug target (Schniers et al. 2021). Mutation of arginine 282 to glutamate uncouples the movement of peptides and protons by the rabbit PepT1 (Meredith 2004). The structure of the horse ortholog shows that the extracellular domain between TMSs 9 and 10 bridges the NTD and CTD by interacting with TMS1. Deletion of ECD or mutations to the ECD-TMS1 interface impairs transport activity (Shen et al. 2022).
  Example: PepT1 of Homo sapiens [Animals]
  Protein: SLC15A1 (P46059) - Solute carrier family 15 member 1 - Homo sapiens (Human) - 11 TMS - Membrane / Multi-pass membrane protein
  PMIDs: 7896779, 15057823, 15489334, 12436193, 16258023
  Pfam: PF00854

2.A.17.4.10  Peptide transporter 3 (Oligopeptide transporter 3)WormPept-3 of Caenorhabditis elegans
  Substrates: peptide
  Protein: pept-3 (O01840) - Peptide transporter 3 - Caenorhabditis elegans - 12 TMS - Membrane / Multi-pass membrane protein
  PMIDs: 9851916, 17761667, 10734106
  Pfam: PF00854

2.A.17.4.11  Peptide transporter, Pep1, also called CptB, Opt-2 and Pep-2. It is of 835 aas and 11 TMSs. It transports di-, tri- and tetra-peptides including phenylalanylmethionylarginylphenylalaninamide (FMRFamide) and N-acetylaspartylglutamate, both neuropeptides found throughout the animal kingdom. In contrast to CptA (TC# 2.A.17.4.3), CptB has low-affinity for its substrates (Fei et al. 1998).
  Example: CptB of Caenorhabditis elegans
  Protein: pept-1 (Q21219) - Peptide transporter family 1 - Caenorhabditis elegans - 10 TMS - Apical cell membrane / Multi-pass membrane protein

2.A.17.4.12  The tonoplast localized protein PtNPF1 participates in the regulation of nitrogen response in diatoms (phytoplankton). It has 775 aas and 12 TMSs in a 6 + 6 TMS arrangement. PtNPF1 is presumably involved in modulating intracellular nitrogen fluxes, managing intracellular nutrient availability. This ability might allow diatoms to fine-tune the assimilation, storage and reallocation of nitrate, conferring upon them a strong advantage in oligotrophic environments (Santin et al. 2023).
  Example: PtNPF1 of Phaeodactylum tricornutum
  Substrates: nitric acid
  Protein: XP_002181410.1 - predicted protein - Phaeodactylum tricornutum CCAP 1055/1 - 12 TMS